A drug

## Properties
- Formula: C26H28N4O. C10H16O4S
- Exact mass: 644.3032
- Mol weight: 644.82

## Efficacy
- Dementia therapeutic agent, beta-Secretase inhibitor

## Targets
- BACE1

## Pathways of the targets
- Alzheimer disease (hsa05010)

Name of this drug: Lanabecestat camsylate (USAN)
KEGG drug D10947

## Classification
- Target-based classification of drugs > Peptidases and inhibitors > Aspartic peptidases > Pepsin family > BACE1

## Comment
- Treatment of Alzheimer's disease
- Chemical structure group: DG02834

## Cross-references
- CAS: 1522418-41-2
- PubChem: 342581800
